Reaction: 8-methyltetraphene-1,5,6,11,12-pentol + NAD(+) + 2 H2O = NADH + H(+) + prejadomycin + O2
Mass and charge balanced.
Compounds:
- 8-methyltetraphene-1,5,6,11,12-pentol (MNXM10451; metacycM:CPD-12951), C19H14O5, charge 0, SMILES CC1=CC2=C(C(O)=C1)C1=C(O)C3=CC=CC(O)=C3C(O)=C1C(O)=C2
- NAD(+) (MNXM8; chebi:57540), C21H26N7O14P2, charge -1, SMILES NC(=O)C1=CC=C[N+]([C@@H]2O[C@H](COP(=O)([O-])OP(=O)([O-])OC[C@H]3O[C@@H](N4C=NC5=C4N=CN=C5N)[C@H](O)[C@@H]3O)[C@@H](O)[C@H]2O)=C1
- H2O (WATER; mnx:WATER), H2O, charge 0, SMILES [H]O[H]
- NADH (MNXM10; chebi:57945), C21H27N7O14P2, charge -2, SMILES NC(=O)C1=CN([C@@H]2O[C@H](COP(=O)([O-])OP(=O)([O-])OC[C@H]3O[C@@H](N4C=NC5=C4N=CN=C5N)[C@H](O)[C@@H]3O)[C@@H](O)[C@H]2O)C=CC1
- H(+) (MNXM1; mnx:PROTON), H, charge 1, SMILES [H+]
- prejadomycin (MNXM6392; metacycM:CPD-12950), C19H16O5, charge 0, SMILES CC1=CC(=O)[C@@H]2C3=CC4=CC=CC(O)=C4C(O)=C3C(=O)C[C@]2(O)C1
- O2 (MNXM735438; chebi:15379), O2, charge 0, SMILES O=O

The same reaction in each source database:
- ModelSEED: NADH + O2 + H+ + 2,3-Dehydro-UWM6 = 2 H2O + NAD + 8-methyltetraphene-1,5,6,11,12-pentol

Names: prejadomycin monooxygenase/dehydratase; 2,3-dehydro-UWM6 monooxygenase/dehydratase; RXN-11982.c.metaexp.NAD_NADH

Source identifiers: ModelSEED rxn37101
MetaNetX MNXR182186
